# Nucleocytoplasmic transport
KEGG reference pathway map03013
Class: Genetic Information Processing > Translation

The exchange of molecules between the nucleus and cytoplasm is mediated through nuclear pore complexes (NPCs) embedded in the nuclear envelope. The NPC is composed of highly conserved, distinct structural modules: the inner pore ring, the cytoplasmic and nuclear rings as well as the cytoplasmic filaments and the nuclear basket. Nuclear transport receptors (e.g. importins and exportins) mediate translocation of cargos through the NPC. Cargo proteins harbouring a nuclear export signal (NES) bind to exportins and Ran-GTP to form an export complex in the nucleoplasm. Nuclear export of bulk mRNA is provided by the non-karyopherin transport proteins TAP-p15 in a Ran-GTP-independent manner. Several EJC factors are known to function in mRNA export.

[Interactions and regulation (gene names of Caenorhabditis elegans (nematode))]
  ran-1 binds xpo-3.
  ran-1 binds eef-1A.1/eef-1A.2.
  ran-1 binds xpo-1, Y71H2B.2 and ncbp-2/ncbp-1.
  xpo-1 binds npp-14.
  ran-1 binds T25G3.3.
  imb-1 binds F23F1.5.
  T20G5.9 binds rnp-4.
  rnp-4 binds casc-3, mag-1 and F33D11.10/eif-4A3.
  F33D11.10/eif-4A3 binds nxf-1/nxf-2.
  nxf-1/nxf-2 binds nxt-1, thoc-5, aly-1 group (aly-1, C02B10.4, aly-2, aly-3) and smg-4.
  aly-1 group binds hel-1 and thoc-5.
  smg-4 binds mag-1.
  npp-10 binds rae-1.
  rae-1 binds nxf-1/nxf-2.
  npp-20 binds npp-15 and npp-10.
  mel-46 binds smn-1, F10E9.5, smi-1, C24H11.5 and D1007.4.
  eif-3.E group (eif-3.E, egl-45, eif-3.H, eif-3.F, eif-3.G, eif-3.D, eif-3.C, eif-3.J, eif-3.B, eif-3.I) binds eif-1.A/eif-1, C37C3.2 and eif-2beta/eif-2alpha/eif-2gamma.
  eif-2Bgamma group (eif-2Bgamma, eif-2Bepsilon, eif-2Bdelta, eif-2Bbeta, eif-2Balpha) activates eif-2beta/eif-2alpha/eif-2gamma.
  C16C10.4 binds pnn-1, acin-1, rnp-5 and aly-1 group.
  thoc-1 binds thoc-2, thoc-5 and thoc-7.
  npp-11 binds npp-1.
  npp-13 binds npp-3.
  npp-8 binds npp-19.
  npp-18 binds npp-5 and npp-10.
  ubc-9/uev-2 binds smo-1 and npp-9.
  npp-9 binds ran-2.
  smo-1 binds npp-9.
  gex-2 inhibits ife-3 group (ife-3, ife-4, ife-1, ife-2, ife-5) by binding.
  ifg-1 binds ife-3 group and F57B9.3/inf-1.
  pab-2/pab-1 binds pqn-27.
  pqn-27 binds F57B9.3/inf-1.
  C05C10.2/smg-2 binds smg-3.
  smg-3 binds smg-4.

[Orthologs on the map]
  elongation factor 1-alpha (EEF1A, K03231): human EEF1A1, EEF1A2; budding yeast TEF2, TEF1
  sentrin-specific protease 2 (axin associating molecule) (SENP2, AXAM2, K03345) [EC 3.4.22.68]: human SENP2
  60S ribosomal export protein NMD3 (NMD3, K07562): human NMD3; budding yeast NMD3
  GTP-binding nuclear protein Ran (RAN, K07936): human RAN; budding yeast GSP1, GSP2
  nucleoprotein TPR (TPR, MLP1, K09291): human TPR; budding yeast MLP2, MLP1
  ubiquitin-conjugating enzyme E2 I (UBE2I, UBC9, K10577): human UBE2I; budding yeast UBC9
  small ubiquitin-related modifier (SUMO, SMT3, K12160): human SUMO4, SUMO3, SUMO2, SUMO1
  E3 SUMO-protein ligase RanBP2 (RANBP2, NUP358, K12172) [EC 2.3.2.-]: human RGPD4, RANBP2
  ATP-dependent RNA helicase UAP56/SUB2 (DDX39B, UAP56, K12812) [EC 5.6.2.7]: human DDX39B; budding yeast SUB2
  apoptotic chromatin condensation inducer in the nucleus (ACIN1, ACINUS, K12875): human ACIN1
  RNA-binding protein 8A (RBM8A, Y14, K12876): human 101060541, RBM8A
  protein mago nashi (MAGOH, K12877): human MAGOH, MAGOHB
  THO complex subunit 1 (THOC1, K12878): human THOC1
  THO complex subunit 2 (THOC2, K12879): human THOC2; budding yeast THO2
  THO complex subunit 3 (THOC3, K12880): human THOC3; budding yeast TEX1
  THO complex subunit 4 (THOC4, ALYREF, K12881): human ALYREF; budding yeast YRA1
  nuclear cap-binding protein subunit 1 (NCBP1, CBP80, K12882): human NCBP1; budding yeast STO1
  nuclear cap-binding protein subunit 2 (NCBP2, CBP20, K12883): human NCBP2, NCBP2L; budding yeast CBC2
  ATP-dependent RNA helicase (EIF4A3, FAL1, K13025) [EC 5.6.2.7]: human EIF4A3; budding yeast FAL1
  pinin (PNN, K13114): human PNN
  snurportin-1 (SNUPN, RNUT1, K13151): human SNUPN
  serine/arginine repetitive matrix protein 1 (SRRM1, SRM160, K13171): human SRRM1
  THO complex subunit 5 (THOC5, K13174): human THOC5
  THO complex subunit 6 (THOC6, K13175): human THOC6
  THO complex subunit 7 (THOC7, K13176): human THOC7
  protein transport protein SEC13 (SEC13, K14004): human SEC13; budding yeast SEC13
  nuclear RNA export factor (NXF, TAP, K14284): human NXF1, NXF5, NXF3, NXF2, NXF2B; budding yeast MEX67
  NTF2-related export protein 1/2 (NXT1_2, P15, K14285): human NXT1, NXT2
  exportin-T (XPOT, K14288): human XPOT; budding yeast LOS1
  exportin-5 (XPO5, K14289): human XPO5; budding yeast MSN5
  exportin-1 (XPO1, CRM1, K14290): human XPO1; budding yeast CRM1
  phosphorylated adapter RNA export protein (PHAX, K14291): human PHAX
  importin subunit beta-1 (KPNB1, IPO1, K14293): human KPNB1; budding yeast KAP95
  partner of Y14 and mago (WIBG, PYM, K14294): human PYM1
  nuclear pore complex protein Nup50 (NUP50, NPAP60, K14295): human NUP50
  nuclear pore complex protein Nup153 (NUP153, K14296): human NUP153
  nuclear pore complex protein Nup98-Nup96 (NUP98, ADAR2, K14297): human NUP98; budding yeast NUP100, NUP116
  mRNA export factor (RAE1, GLE2, K14298): human RAE1; budding yeast GLE2
  nucleoporin SEH1 (SEH1, K14299): human SEH1L; budding yeast SEH1
  nuclear pore complex protein Nup133 (NUP133, K14300): human NUP133; budding yeast NUP133
  nuclear pore complex protein Nup107 (NUP107, NUP84, K14301): human NUP107; budding yeast NUP84
  nuclear pore complex protein Nup37 (NUP37, K14302): human NUP37
  nuclear pore complex protein Nup160 (NUP160, NUP120, K14303): human NUP160; budding yeast NUP120
  nuclear pore complex protein Nup85 (NUP85, K14304): human NUP85; budding yeast NUP85
  nuclear pore complex protein Nup43 (NUP43, K14305): human NUP43
  nuclear pore complex protein Nup62 (NUP62, NSP1, K14306): human NUP62; budding yeast NSP1
  nucleoporin p58/p45 (NUPL1, NUP49, K14307): human NUP58; budding yeast NUP49
  nuclear pore complex protein Nup54 (NUP54, NUP57, K14308): human NUP54; budding yeast NUP57
  nuclear pore complex protein Nup93 (NUP93, NIC96, K14309): human NUP93; budding yeast NIC96
  nuclear pore complex protein Nup205 (NUP205, NUP192, K14310): human NUP205; budding yeast NUP192
  nuclear pore complex protein Nup188 (NUP188, K14311): human NUP188; budding yeast NUP188
  nuclear pore complex protein Nup155 (NUP155, NUP170, K14312): human NUP155; budding yeast NUP170, NUP157
  nuclear pore complex protein Nup53 (NUP35, NUP53, K14313): human NUP35; budding yeast NUP53
  nuclear pore complex protein Nup210 (NUP210, GP210, K14314): human NUP210, NUP210L
  nucleoporin NDC1 (NDC1, TMEM48, K14315): human NDC1; budding yeast NDC1
  nuclear pore complex protein Nup121 (POM121, NUP121, K14316): human POM121C, POM121L2, POM121
  nuclear pore complex protein Nup214 (NUP214, CAN, K14317): human NUP214
  nuclear pore complex protein Nup88 (NUP88, K14318): human NUP88
  Ran GTPase-activating protein 1 (RANGAP1, K14319): human RANGAP1; budding yeast RNA1
  aladin (AAAS, K14320): human AAAS
  nucleoporin-like protein 2 (NUPL2, NUP42, K14321): human NUP42
  protein CASC3 (CASC3, MLN51, K14323): human CASC3
  histone deacetylase complex subunit SAP18 (SAP18, K14324): human SAP18
  RNA-binding protein with serine-rich domain 1 (RNPS1, K14325): human RNPS1
  regulator of nonsense transcripts 1 (UPF1, RENT1, K14326) [EC 5.6.2.5, 5.6.2.3]: human UPF1; budding yeast NAM7
  regulator of nonsense transcripts 2 (UPF2, RENT2, K14327): human UPF2; budding yeast NMD2
  regulator of nonsense transcripts 3 (UPF3, RENT3, K14328): human UPF3B, UPF3A; budding yeast UPF3
  mRNA transport regulator MTR2 (MTR2, K14543): budding yeast MTR2
  importin subunit alpha-6/7 (KPNA5_6, K15042): human KPNA6, KPNA5; budding yeast SRP1
  importin subunit alpha-1/8 (KPNA2_7, K15043): human KPNA2, KPNA7
  transportin-3 (TRPO3, MTR10, K15436): human TNPO3; budding yeast MTR10
  exportin-2 (importin alpha re-exporter) (CSE1, CAS, K18423): human CSE1L; budding yeast CSE1
  exportin-7 (XPO7, EXP7, K18460): human XPO7
  ATP-dependent RNA helicase DDX19/DBP5 (DDX19, DBP5, K18655) [EC 5.6.2.7]: human DDX19B, DDX19A; budding yeast DBP5
  nucleoporin ASM4 (ASM4, NUP59, K18717): budding yeast ASM4
  nucleoporin NUP60 (NUP60, K18718): budding yeast NUP60
  nucleoporin NUP145 (NUP145, K18720): budding yeast NUP145
  nucleoporin NUP1 (NUP1, K18721): budding yeast NUP1
  nucleoporin NUP2 (NUP2, K18722): budding yeast NUP2
  nucleoporin GLE1 (GLE1, K18723): human GLE1; budding yeast GLE1
  nucleoporin POM34 (POM34, K18724): budding yeast POM34
  nucleoporin POM152 (POM152, K18725): budding yeast POM152
  transportin-2 (TNPO2, IPO3, K18727): human TNPO2
  transportin-1 (TNPO1, IPO2, K18752): human TNPO1; budding yeast KAP104
  importin-8 (IPO8, RANBP8, K18755): human IPO8
  importin-4 (IPO4, RANBP4, K20221): human IPO4; budding yeast KAP123
  importin-5 (IPO5, KPNB3, K20222): human IPO5; budding yeast PSE1
  importin-7 (IPO7, RANBP7, K20223): human IPO7; budding yeast SXM1, NMD5
  importin-9 (IPO9, RANBP9, K20224): human IPO9; budding yeast KAP114
  transmembrane protein 33 (TMEM33, K20724): human TMEM33; budding yeast POM33, PER33
  importin subunit alpha-4/3 (KPNA3_4, K23583): human KPNA3, KPNA4
  importin subunit alpha-5 (KPNA1, K23940): human KPNA1
  Ran-binding protein 17 (RANBP17, K24115): human RANBP17
  protein ELYS (AHCTF1, ELYS, K25129): human AHCTF1
  importin-11 (IPO11, RANBP11, K25201): human IPO11; budding yeast KAP120
  importin-13 (IPO13, RANBP13, K25202): human IPO13
  exportin-4 (XPO4, K25203): human XPO4
  exportin-6 (XPO6, RANBP20, K25204): human XPO6

[Related pathways]
  mRNA surveillance pathway (map03015)

[Cross-references]
  GO: 0050658

[References]
  Tran EJ and Wente SR. Dynamic nuclear pore complexes: life on the edge. Cell 125:1041-53 (2006) doi:10.1016/j.cell.2006.05.027
  Rodriguez MS et al. Nuclear export of RNA. Biol Cell 96:639-55 (2004) doi:10.1016/j.biolcel.2004.04.014
  Palancade B and Doye V. Sumoylating and desumoylating enzymes at nuclear pores: underpinning their unexpected duties? Trends Cell Biol 18:174-83 (2008) doi:10.1016/j.tcb.2008.02.001
  Reed R and Cheng H. TREX, SR proteins and export of mRNA. Curr Opin Cell Biol 17:269-73 (2005) doi:10.1016/j.ceb.2005.04.011
  Tange TO et al. Biochemical analysis of the EJC reveals two new factors and a stable tetrameric protein core. RNA 11:1869-83 (2005) doi:10.1261/rna.2155905
  Beck M et al. Alterations of the nuclear transport system in hepatocellular carcinoma - New basis for therapeutic strategies. J Hepatol 67:1051-1061 (2017) doi:10.1016/j.jhep.2017.06.021
  PubMed ids linked to this entry: 15519698, 15901496, 16314458, 16777596, 18313922, 28673770
